Organism: Homo sapiens
Source: CollecTRI2
Regulator class: transcription cofactor
Content: signed links from curated resources and from text mining of abstracts (ExTRI2); counts in brackets are statements of an increase or a decrease

Activated targets (8):
- AR (androgen receptor): ExTRI2 (5 up, 1 down); PMID 21949845, 14609956, 30639322
- FOSL1 (FOS like 1, AP-1 transcription factor subunit): ExTRI2; PMID 17967885
- HIF1A (hypoxia inducible factor 1 subunit alpha): ExTRI2; PMID 36461076
- MYC (MYC proto-oncogene, bHLH transcription factor): ExTRI2, SIGNOR (4 up, 0 down); PMID 26522984, 30076146, 23161489
- NOTCH1 (notch receptor 1): ExTRI2; PMID 27650987, 30639322
- RHOA (ras homolog family member A): Pavlidis2021 (2 up, 0 down); PMID 20383141
- SMAD3 (SMAD family member 3): ExTRI2 (2 up, 0 down); PMID 16777850
- TP53 (tumor protein p53): ExTRI2 (2 up, 0 down); PMID 17584785

Targets with no sign in the literature, given a positive sign by the database's default rules (7):
- ALOX15 (arachidonate 15-lipoxygenase): ExTRI2; PMID 35721535
- CDKN1A (cyclin dependent kinase inhibitor 1A): ExTRI2; PMID 17584785
- HES1 (hes family bHLH transcription factor 1): ExTRI2; PMID 30076146
- KLK3 (kallikrein related peptidase 3): ExTRI2; PMID 21949845
- LEF1 (lymphoid enhancer binding factor 1): ExTRI2; PMID 30076146
- NUFIP2 (nuclear FMR1 interacting protein 2): ExTRI2; PMID 32765670
- PROX1 (prospero homeobox 1): ExTRI2; PMID 37503058

Regulator: ZMIZ1 (zinc finger MIZ-type containing 1)
